Estradiol
Rutilus rutilus, Comparative Toxicogenomics Database, MeSH D004958

Estradiol results in increased activity of protein:
- ESR1, ESR2 (PMID 17539551)

Estradiol results in increased expression of mRNA:
- ESR1 (PMID 26032098)
